Novel rapid-acting antidepressants: molecular and cellular signaling mechanisms
Novel rapid-acting antidepressants: molecular and cellular signaling mechanisms. Alexandra M. Thomas, et al. Neuronal Signal. 2017 Dec;1(4):NS20170010. PMC6051536, F1

Stress-induced loss of glia leads to excess extracellular glutamate, as glia normally remove glutamate from the synapse after an action potential. Glutamate then binds to presynaptic mGluRs that inhibit further synaptic glutamate release, which would normally promote strengthening of synapses by binding postsynaptic AMPA receptors (AMPARs). Glutamate binding to extrasynaptic NMDARs leads to phosphorylation of eEF2, which inhibits synthesis of BDNF, a key promoter of synaptic growth. Stress also leads to induction of REDD1, which inhibits the mTORC1 pathway. mTORC1 promotes the translation of synaptic proteins necessary for new dendrite formation. Each of these pathways contributes to the loss of synapses and dendritic spines seen in depression.

Possible Homo sapiens genes, matched automatically to the figure's text: GRIN2D, GRM3, GRM4, GRIN3A, GRM6, GRM7, GRM8, RPTOR, MTOR, GRIN3B, GRIN1, DDIT4, GRM5, GRM1, EEF2, GRM2, GRIN2A, GRIN2B, GRIN2C
